Lrrn2: innate immunity interactions
Curated in InnateDB. Organism: Mus musculus.

- Tal1 interacts with Lrrn2 (physical association; Lrrn2 dna). chromatin immunoprecipitation assay, hematopoietic progenitor cell, hematopoietic cell line, PMID 19346495